D-Galactosamine 6-phosphate
KEGG compound C06377

## Properties
Formula: C6H14NO8P
Exact mass: 259.0457
Mol weight: 259.15

## Reactions
N-Acetyl-D-galactosamine 6-phosphate + H2O <=> D-Galactosamine 6-phosphate + Acetate (R05168, EC 3.5.1.-)
D-Galactosamine 6-phosphate + H2O <=> D-Tagatose 6-phosphate + Ammonia (R08365, EC 3.5.99.-)
D-Galactosamine + Protein N(pi)-phospho-L-histidine <=> D-Galactosamine 6-phosphate + Protein histidine (R08367, EC 2.7.1.-)
D-Glucosamine 6-phosphate <=> D-Galactosamine 6-phosphate (R12220, EC 5.1.3.42)
D-Galactosamine 6-phosphate <=> alpha-D-Galactosamine 1-phosphate (R12221, EC 5.4.2.13)

## Pathways
Galactose metabolism (map00052)
Amino sugar and nucleotide sugar metabolism (map00520)
Metabolic pathways (map01100)
Biosynthesis of nucleotide sugars (map01250)
Phosphotransferase system (PTS) (map02060)

## Modules
UDP-GalNAc biosynthesis, Fru-6P => UDP-GalNAc (M01002)

## Cross-references
PubChem: 8613
ChEBI: 18232
J-GLOBAL: J2.381.964C
